Automatic matches of the figure's words to Caenorhabditis elegans gene names (unchecked): daf-16, daf-12, daf-9

Caption: A hormonal signaling pathway that functionally couples the soma to the gonad in progeny producing worms. A signaling pathway that couples somatic homeostasis to the reproduction state in the gonads. In reproducing worms, biosynthesis of the sterol ligand DA by DAF-9 transduces a longevity signal from the gonads to the soma by activating the nuclear hormone receptor DAF-12, which, in turn, augments the transcriptional induction of longevity-promoting genes by potentiating DAF-16 nuclear localization.
Paper: Regulation of Lysosomal Function by the DAF-16 Forkhead Transcription Factor Couples Reproduction to Aging in Caenorhabditis elegans. Kunal Baxi, et al. Genetics. 2017 Sep;207(1):83-101. PMC5586388, F9
Pathway figure: A hormonal signaling pathway that functionally couples the soma to the gonad in progeny producing worms
